beta-Tocopherol
KEGG compound C14152

## Properties
  Formula: C28H48O2
  Exact mass: 416.3654
  Mol weight: 416.68

## Reactions
  delta-Tocopherol + S-Adenosyl-L-methionine <=> beta-Tocopherol + S-Adenosyl-L-homocysteine (R07504, EC 2.1.1.95)
  beta-Tocopherol <=> alpha-Tocopherol (R07508)

## Pathways
  Ubiquinone and other terpenoid-quinone biosynthesis (map00130)
  Metabolic pathways (map01100)
  Biosynthesis of secondary metabolites (map01110)
  Biosynthesis of cofactors (map01240)

## Modules
  Tocopherol/tocotorienol biosynthesis, homogentisate + phytyl/geranylgeranyl-PP => tocopherol/tocotorienol (M00112)

## Classification
  Lipids > PR  Prenol lipids > PR02 Quinones and hydroquinones > PR0202 Vitamin E

## Cross-references
  CAS: 148-03-8
  PubChem: 7846964
  KNApSAcK: C00007364
  NIKKAJI: J1.604.281A
